# PurR (purR transcriptional repressor, purR, UniProt P0ACP7)

Organism: Escherichia coli K-12
Copies in the complex: 2

## Function
Is the main repressor of the genes involved in the de novo synthesis of purine nucleotides, regulating purB, purC, purEK, purF, purHD, purL, purMN and guaBA expression. In addition, it participates in the regulation or coregulation of genes involved in de novo pyrimidine nucleotide biosynthesis, salvage and uptake (pyrC, pyrD, carAB and codBA), and of several genes encoding enzymes necessary for nucleotide and polyamine biosynthesis (prsA, glyA, gcvTHP, speA, glnB). Binds to a 16-bp palindromic sequence located within the promoter region of pur regulon genes. The consensus binding sequence is 5'-ACGCAAACGTTTTCNT-3'. PurR is allosterically activated to bind its cognate DNA by binding the purine corepressors, hypoxanthine or guanine, thereby effecting transcription repression.

## Reactions it takes part in
Hypoxanthine + PurR =>  PurR-Hypoxanthine DNA-binding transcriptional repressor